Automatic matches of the figure's words to Homo sapiens gene names (unchecked): CXCL10, CXCL11, CXCL13, CCL2, CXCL2, PSMB10, TAPBP, IL18, IRF2, TAP2, IL15, HMOX1, CD48, IL11, PTTG1, IRF7, IRF1, ENG, GCH1, TCIRG1, VEGFC, SFRP1, NAMPT, IL7, MEF2C, HLA-C, CD44, PARP14, TNFRSF11B, CD274, NMI, CMPK2, BLNK, LTB, HLA-F, NOD2, HLA-B, PTAFR, RNF213, TNC, STAT1, IKBKB, SP110, FAS, LIPG, OAS1, PCDH17, VCAM1, TPP2, CSTA, CASP1, BCL3, SOCS1, GBP4, VIM, CASP4, ISG15, VCAN, ATF3, MMP1, PRKCE, RPRM, TLR2, BDNF, TLR3, SERPINE1, TNFSF10, XAF1, CHKA, MYC, BMP2, BTC, TLE4, SOD2, BCL2, BCL2A1

Caption: The network was constructed by Ingenuity Pathway Analysis software (Ingenuity® Systems, HUhttp://www.ingenuity.comUH) using all genes in the NF-κB and IFN signatures. Key clusters in NF-κB (brown) and IFN (blue) arms are identified, and regulatory molecules controlling gene-network nodes are shown as large circles.
Paper: Meta-Analysis Identifies NF-κB as a Therapeutic Target in Renal Cancer. Suraj Peri, et al. PLoS One. 2013;8(10):e76746. PMC3792024, F4
Pathway figure: Meta-Analysis Identifies NFKB as a Therapeutic Target in Renal Cancer
